MNXR167475: reaction in the MetaNetX namespace

Reaction: a fatty acid (MNXM1371144) + a 1-acyl-sn-glycerol (MNXM733606) = a 1,3-diacyl-sn-glycerol (MNXM145554) + H2O (WATER)
Not balanced or not checked.
Compounds:
- a fatty acid (MNXM1371144; chebi:28868), CO2*, charge -1, SMILES [*]C(=O)[O-]
- a 1-acyl-sn-glycerol (MNXM733606; chebi:64683), C4H7O4*, charge 0, SMILES [*]C(=O)OC[C@@H](O)CO
- a 1,3-diacyl-sn-glycerol (MNXM145554; chebi:77272), C5H6O5*2, charge 0, SMILES [*]C(=O)OCC(O)COC([*])=O
- H2O (WATER; mnx:WATER), H2O, charge 0, SMILES [H]O[H]

The same reaction in each source database:
- Rhea 38503: a 1,3-diacyl-sn-glycerol + H2O = a 1-acyl-sn-glycerol + a fatty acid + H(+)
